PMF1 (polyamine-modulated factor 1)
Signalling relations curated in SPIKE. Organism: Homo sapiens.

Interacts with: GIT1 (IP) [PMID 16169070]; ZWINT (Y2H) [PMID 17145710]; COPS6 (IP) [PMID 16169070]; NFE2L2 [PMID 10419538]; CEP126 (Y2H) [PMID 16169070, 17145710]; CRMP1 (IP) [PMID 16169070]; GDF9 (IP) [PMID 16169070]; MED31 (IP) [PMID 16169070]; PTN (IP) [PMID 16169070, 16713569]